# cis-2,3-Dihydro-2,3-dihydroxy-4'-chlorobiphenyl
KEGG compound C06585

Properties:
  Formula: C12H11ClO2
  Exact mass: 222.0448
  Mol weight: 222.67

Reactions:
  cis-2,3-Dihydro-2,3-dihydroxy-4'-chlorobiphenyl + NAD+ <=> 2,3-Dihydroxy-4'-chlorobiphenyl + NADH + H+ (R05241, EC 1.3.1.56)
  4-Chlorobiphenyl + Oxygen + NADH + H+ <=> cis-2,3-Dihydro-2,3-dihydroxy-4'-chlorobiphenyl + NAD+ (R05261, EC 1.14.12.18)
  4-Chlorobiphenyl + Oxygen + NADPH + H+ <=> cis-2,3-Dihydro-2,3-dihydroxy-4'-chlorobiphenyl + NADP+ (R05262, EC 1.14.12.18)

Pathways:
  Dioxin degradation (map00621)
  Metabolic pathways (map01100)
  Microbial metabolism in diverse environments (map01120)
  Degradation of aromatic compounds (map01220)

Modules:
  Biphenyl degradation, biphenyl => 2-oxopent-4-enoate + benzoate (M00543)

Cross-references:
  PubChem: 8813
  NIKKAJI: J2.762.455C
